Organism: Homo sapiens

Steps (the source gives no order):

Step 1. (PP)2-IP4 transports from the nucleus to the cytosol
Inputs: (PP)2-IP4 [nucleoplasm]
Outputs: (PP)2-IP4 [cytosol]
Catalyst: Nuclear Pore Complex (NPC) [nuclear envelope], narrow pore channel activity
Inositol 1,5-bisdiphospho-2,3,4,6-tetrakisphosphate (1,5-(PP)2-IP4) and inositol 3,5-bisdiphospho-1,2,4,6-tetrakisphosphate (3,5-(PP)2-IP4) translocate from the nucleus to the cytosol, via the nuclear pore (Leslie et al. 2002).
Where:
  (PP)2-IP4 = any of 1,5-(PP)2-IP4, 3,5-(PP)2-IP4
  1,5-(PP)2-IP4 = 1,5-bis(diphospho)-1D-myo-inositol 2,3,4,6-tetrakisphosphate(13-)
  3,5-(PP)2-IP4 = 3,5-bis(diphospho)-1D-myo-inositol 1,2,4,6-tetrakisphosphate(13-)
  Nuclear Pore Complex (NPC) = complex of 16 NUP210, 32 Nup107-160 complex, 32 Nup62 Complex, 32 Nup93 complex, 16 Tpr, 16 POM121, 32 Nup50, 8 Nup153, 8 AAAS(1-546), 8 Nup214, 48 RAE1, 8 NUP98, 16 Nup188, 8 RANBP2, 16 NUPL2 (NUP42), 32 NDC1, 32 Nup88, 16 SEH1L-2
  Nup107-160 complex = complex of Nup107, SEC13, NUP98-5, Nup37, Nup133, SEH1L-1, Nup85, Nup160, Nup43
  Nup62 Complex = complex of Nup62, Nup54, NUP58
  NUP58 = any of NUP58-1, NUP58-2
  Nup93 complex = complex of Nup93, NUP35, Nup205, Nup155
  POM121 = any of POM121, POM121C
  NUP98 = any of NUP98-4, NUP98-3
Evidence (PubMed): 12121577
Follows, from another pathway: 1-PP-IP5 is phosphorylated to 1,5-(PP)2-IP4 by IP6K1/2 in the nucleus
Leads on, in another pathway, to: (PP)2-IP4 is dephosphorylated to 1/3-PP-IP5 by NUDT(1) in the cytosol; (PP)2-IP4 is dephosphorylated to 5-PP-IP5 by NUDT(1) in the cytosol

Step 2. 5-PP-IP5 transports from the nucleus to the cytosol
Inputs: 5-PP-IP5 [nucleoplasm]
Outputs: 5-PP-IP5 [cytosol]
Catalyst: Nuclear Pore Complex (NPC) [nuclear envelope], narrow pore channel activity
Inositol 5-diphospho-1,2,3,4,6-pentakisphosphate (5-PP-IP5) translocates from the nucleus to the cytosol via the nuclear pore (Fridy et al. 2007).
Where:
  5-PP-IP5 = 5-diphospho-1D-myo-inositol pentakisphosphate(13-)
Evidence (PubMed): 17690096
Follows, from another pathway: IP6 is phosphorylated to 5-PP-IP5 by IP6K1/2 in the nucleus
Leads on, in another pathway, to: 5-PP-IP5 is phosphorylated to 1,5-(PP)2-IP4 by PPIP5K1/2 in the cytosol; 5-PP-IP5 is dephosphorylated to IP6 by NUDT(1) in the cytosol; 5-PP-IP5 is phosphorylated to 5-PPP-IP5 by IP6K1/3 in the cytosol

Step 3. 5-PP-IP4 transports from the nucleus to the cytosol
Inputs: 5-PP-IP4 [nucleoplasm]
Outputs: 5-PP-IP4 [cytosol]
Catalyst: Nuclear Pore Complex (NPC) [nuclear envelope], narrow pore channel activity
Inositol 5-diphospho-1,3,4,6-tetrakisphosphate (5-PP-IP4) translocates from the nucleus to the cytosol via the nuclear pore (Saiardi et al. 2001, Saiardi et al. 2000).
Where:
  5-PP-IP4 = 5-diphospho-1D-myo-inositol 1,3,4,6-tetrakisphosphate(11-)
Evidence (PubMed): 10827188, 11502751
Follows, from another pathway: I(1,3,4,5,6)P5 is phosphorylated to 5-PP-IP4 by IP6K1/2 in the nucleus
Leads on, in another pathway, to: 1-PP-IP4 is phosphorylated to 1,5-(PP)2-IP3 by IP6K1/3 in the cytosol; PP-IP4 is dephosphorylated to I(1,3,4,5,6)P5 by NUDT4 in the cytosol

Step 4. I(1,3,4,5,6)P5 transports from the nucleus to the cytosol
Inputs: I(1,3,4,5,6)P5 [nucleoplasm]
Outputs: I(1,3,4,5,6)P5 [cytosol]
Catalyst: Nuclear Pore Complex (NPC) [nuclear envelope], narrow pore channel activity
Inositol 1,3,4,5,6-pentakisphosphate I(1,3,4,5,6)P5 translocates from the nucleus to the cytosol via the nuclear pore (Nalaskowski et al. 2002; Ho et al. 2002, Brehm et al. 2007).
Where:
  I(1,3,4,5,6)P5 = myo-inositol 1,3,4,5,6-pentakisphosphate(10-)
Evidence (PubMed): 11909533, 12027805, 17705785
Follows, from another pathway: I(1,3,4,5)P4 is phosphorylated to I(1,3,4,5,6)P5 by IPMK in the nucleus; I(1,3,4,6)P4 is phosphorylated to I(1,3,4,5,6)P5 by IPMK in the nucleus; I(1,4,5,6)P4 is phosphorylated to I(1,3,4,5,6)P5 by IPMK in the nucleus; I(1,3,4,5,6)P5 transports from the ER lumen to the nucleus
Leads on, in another pathway, to: I(1,3,4,5,6)P5 is phosphorylated to 5-PP-IP4 by IP6K1/3 in the cytosol; I(1,3,4,5,6)P5 is phosphorylated to IP6 by IPPK in the cytosol; I(1,3,4,5,6)P5 is dephosphorylated to I(3,4,5,6)P4 by ITPK1 in the cytosol; I(1,3,4,5,6)P5 transports from the cytosol to the ER lumen

Participating genes (30): AAAS, NDC1, NUP107, NUP133, NUP153, NUP155, NUP160, NUP188, NUP205, NUP210, NUP214, NUP35, NUP37, NUP42, NUP43, NUP50, NUP54, NUP58, NUP62, NUP85, NUP88, NUP93, NUP98, POM121, POM121C, RAE1, RANBP2, SEC13, SEH1L, TPR

Name of the pathway: IPs transport between nucleus and cytosol
Reactome R-HSA-1855170; GO: myo-inositol phosphate transport (GO:0033271)

Parent pathway: Inositol phosphate metabolism

Inositol phosphates (IPs) synthesised in the nucleus are imported into the cytosol from the nucleus. The molecular details of these transport processes remain uncertain (Nalaskowski et al. 2002; Ho et al. 2002, Brehm et al. 2007, Saiardi et al. 2001, Saiardi et al. 2000, Fridy et al. 2007, Leslie et al. 2002).
Evidence (PubMed): 11909533, 10827188, 11502751, 12121577, 12027805, 17705785, 17690096